Organism: Homo sapiens

Regulation collected from pathway and interaction resources:
- LILRA5 (Leukocyte immunoglobulin-like receptor subfamily A member 5) acts on [this gene product] [Cellinker, Wojtowicz2020; PMID 32822567]
- Binding partners, no direction known: [this gene product] [DIP, HINT; PMID 27309808]

Intercellular roles and location: adhesion, cell adhesion, cell surface, cell surface ligand, extracellular, intracellular, ligand, plasma membrane, plasma membrane transmembrane, receptor, transmembrane, transmembrane predicted

Target: IZUMO1
Identifier: Q8IYV9
Protein name: Izumo sperm-egg fusion protein 1